Pathway figure: Working model illustrating the role of MaCDSP32 in regulating abiotic stress tolerance and flowering time in Arabidopsis
Paper: MaCDSP32, a bifunctional regulator of redox homeostasis and stage-dependent abiotic stress tolerance in Arabidopsis. Hong-Mei Sun, et al. BMC Genomics. 2026;27(NA). PMC13151310, F8

Caption: A working model illustrating the role of MaCDSP32 in regulating abiotic stress tolerance and flowering time in Arabidopsis. Under abiotic stress, the ROS signaling pathway and the activities of antioxidant enzymes (SOD, POD, and APX) are inhibited in Atcdsp32 knock-down mutant lines. This inhibition further impairs plant survival rate, seed germination, and seedling growth. Conversely, MaCDSP32 overexpression enhances these physiological processes, thereby improving plant drought and osmotic tolerance as well as seed stress adaptation. In addition, under normal growth conditions, MaCDSP32 could be involved in regulating the expression of flowering-related genes AtTF and AtSOC1; MaCDSP32 overexpression promotes early flowering in transgenic Arabidopsis. Solid green arrows indicate enhancing effects; red dotted T-shaped lines denote inhibitory effects
